Kogan2001_aPTT_preincubation (BioModels MODEL1109160000)

Publication: PMID 11248291

Compartments: compartment_1 (size 1)

Species
- XII: symbol species_1; initial 0.3
- XIIa: symbol species_2; initial 2.3e-09
- ATIII: symbol species_3; initial 3.4
- alpha1AT: symbol species_4; initial 24.5
- alpha2M: symbol species_5; initial 3.5
- C1inh: symbol species_6; initial 1.7
- XIa: symbol species_7; initial 0
- XIa_C1inh: symbol species_8; initial 0
- XIa_alpha1AT: symbol species_9; initial 0
- XIa_alpha2AP: symbol species_10; initial 0
- alpha2AP: symbol species_11; initial 0.9
- PAI1: symbol species_12; initial 0.00046
- XIa_PAI1: symbol species_13; initial 0
- XIa_ATIII: symbol species_14; initial 0
- XIIa_C1inh: symbol species_15; initial 0
- XIIa_alpha2AP: symbol species_16; initial 0
- XIIa_alpha2M: symbol species_17; initial 0
- XIIa_ATIII: symbol species_18; initial 0
- XIIa_PAI1: symbol species_19; initial 0
- XIIf: symbol species_20; initial 0
- XIIf_C1inh: symbol species_21; initial 0
- XIIf_alpha2AP: symbol species_22; initial 0
- XIIf_ATIII: symbol species_23; initial 0
- K: symbol species_24; initial 0
- K_C1inh: symbol species_25; initial 0
- K_alpha2M: symbol species_26; initial 0
- K_PAI1: symbol species_27; initial 0
- K_ATIII: symbol species_28; initial 0
- PK: symbol species_29; initial 0.58
- XI: symbol species_30; initial 0.025

Reactions
1. R1: XII => XIIa
   modifier: XIIa
   rate = compartment_1 * function_1(kcat, species_2, species_1, Km)
   with kcat = 1.98, Km = 11
2. R2: PK => K
   modifier: XIIa (raises the rate)
   rate = compartment_1 * function_1(kcat, species_2, species_29, Km)
   with kcat = 216, Km = 0.091
3. R3: PK => K
   modifier: XIIf (raises the rate)
   rate = compartment_1 * function_1(kcat, species_20, species_29, Km)
   with kcat = 2400, Km = 37
4. R4: XII => XIIa
   modifier: K (raises the rate)
   rate = compartment_1 * function_1(kcat, species_24, species_1, Km)
   with kcat = 342, Km = 0.51
5. R5: XIIa => XIIf
   modifier: K (raises the rate)
   rate = compartment_1 * function_1(kcat, species_24, species_2, Km)
   with kcat = 0.34, Km = 0.5
6. R6: XI => XIa
   modifier: XIIa (raises the rate)
   rate = compartment_1 * function_1(kcat, species_2, species_30, Km)
   with kcat = 0.68, Km = 2
7. R7: XII => XIIa
   modifier: XIa (raises the rate)
   rate = compartment_1 * function_1(kcat, species_7, species_1, Km)
   with kcat = 34, Km = 0.5
8. R26: XIa + C1inh => XIa_C1inh
   rate = compartment_1 * k1 * species_7 * species_6
   with k1 = 0.001
9. R27: XIa + alpha1AT => XIa_alpha1AT
   rate = compartment_1 * k1 * species_7 * species_4
   with k1 = 0.004
10. R28: XIa + ATIII => XIa_ATIII
   rate = compartment_1 * k1 * species_7 * species_3
   with k1 = 0.01
11. R29: XIa + alpha2AP => XIa_alpha2AP
   rate = compartment_1 * k1 * species_7 * species_11
   with k1 = 0.03
12. R30: XIa + PAI1 => XIa_PAI1
   rate = compartment_1 * k1 * species_7 * species_12
   with k1 = 12.6
13. R31: XIIa + C1inh => XIIa_C1inh
   rate = compartment_1 * k1 * species_2 * species_6
   with k1 = 0.046
14. R32: XIIa + alpha2AP => XIIa_alpha2AP
   rate = compartment_1 * k1 * species_2 * species_11
   with k1 = 0.011
15. R33: XIIa + alpha2M => XIIa_alpha2M
   rate = compartment_1 * k1 * species_2 * species_5
   with k1 = 0.005
16. R34: XIIa + ATIII => XIIa_ATIII
   rate = compartment_1 * k1 * species_2 * species_3
   with k1 = 0.0013
17. R35: XIIa + PAI1 => XIIa_PAI1
   rate = compartment_1 * k1 * species_2 * species_12
   with k1 = 0.96
18. R36: XIIf + C1inh => XIIf_C1inh
   rate = compartment_1 * k1 * species_20 * species_6
   with k1 = 0.185
19. R37: XIIf + alpha2AP => XIIf_alpha2AP
   rate = compartment_1 * k1 * species_20 * species_11
   with k1 = 0.0091
20. R38: XIIf + ATIII => XIIf_ATIII
   rate = compartment_1 * k1 * species_20 * species_3
   with k1 = 0.0032
21. R39: K + C1inh => K_C1inh
   rate = compartment_1 * k1 * species_24 * species_6
   with k1 = 1
22. R40: K + alpha2M => K_alpha2M
   rate = compartment_1 * k1 * species_24 * species_5
   with k1 = 0.29
23. R41: K + PAI1 => K_PAI1
   rate = compartment_1 * k1 * species_24 * species_12
   with k1 = 3.6
24. R42: K + ATIII => K_ATIII
   rate = compartment_1 * k1 * species_24 * species_3
   with k1 = 0.0096
25. XIa degradation: XIa => (nothing)
   rate = compartment_1 * k1 * species_7
   with k1 = 0

Functions
- function_1(kcat, E, S, Km) = kcat * E * S / (Km + S)